Regulator: IL22RA1
Type: protein
Organism: Homo sapiens
Identifier: Q8N6P7
Protein name: Interleukin-22 receptor subunit alpha-1

Targets:
IL22RA1 up-regulates STAT3 (indirect). PMID 12087100
IL22RA1 up-regulates JAK1 by binding. PMID 15120645
IL22RA1 up-regulates TYK2 by binding. PMID 12087100